Organism: Petroselinum crispum (Parsley) (Petroselinum hortense)

Sub-pathway: trans-cinnamate from L-phenylalanine
Step 1 of 1: Phenylalanine ammonia-lyase 1, gene PAL1, UniProt P24481, EC 4.3.1.24
  L-phenylalanine = (E)-cinnamate + NH4(+) [RHEA:21384] PMID:15548745, PMID:8050576
  Location: Cytoplasm
  Evidence for the pathway: curator inference
Step 1 of 1: Phenylalanine ammonia-lyase 2, gene PAL2, UniProt P45728, EC 4.3.1.24
  L-phenylalanine = (E)-cinnamate + NH4(+) [RHEA:21384]
  Location: Cytoplasm
  Evidence for the pathway: curator inference
Step 1 of 1: Phenylalanine ammonia-lyase 3, gene PAL3, UniProt P45729, EC 4.3.1.24
  L-phenylalanine = (E)-cinnamate + NH4(+) [RHEA:21384]
  Location: Cytoplasm
  Evidence for the pathway: curator inference

Pathway: trans-cinnamate biosynthesis (phenylpropanoid metabolism) in Petroselinum crispum (Parsley) (Petroselinum hortense).
